Data on one enzyme class from the literature (BRENDA) (part 3 of 10)
Reaction: 2'-deoxyribonucleoside 5'-diphosphate + thioredoxin disulfide + H2O = ribonucleoside 5'-diphosphate + thioredoxin
Reaction and mechanism in Escherichia coli: 2'-deoxyribonucleoside 5'-diphosphate + thioredoxin disulfide + H2O = ribonucleoside 5'-diphosphate + thioredoxin proposed mechanism [Lammers 1983]; 2'-deoxyribonucleoside 5'-diphosphate + thioredoxin disulfide + H2O = ribonucleoside 5'-diphosphate + thioredoxin (proposed mechanism) [Stubbe 1990a, Stubbe 1990b, Reichard 1983]; 2'-deoxyribonucleoside 5'-diphosphate + thioredoxin disulfide + H2O = ribonucleoside 5'-diphosphate + thioredoxin (postulated mechanism, radical cation intermediates) [Stubbe 1990a]; 2'-deoxyribonucleoside 5'-diphosphate + thioredoxin disulfide + H2O = ribonucleoside 5'-diphosphate + thioredoxin (NDP reduction requires cleavage of the 3'-C-H bond of the substrate, hypothesis of enzyme mechanism) [Stubbe 1983]; 2'-deoxyribonucleoside 5'-diphosphate + thioredoxin disulfide + H2O = ribonucleoside 5'-diphosphate + thioredoxin (presence of divalent cations mediates a rapid radical-transfer equilibrium between W48 and Y356. Cation-mediated propagation of the radical from W48 to Y356 gives rise to a fast phase of Y radical production that is essentially coincident with W48 cation radical formation and creates an efficient pathway for decay of W48 cation radical) [Saleh 2006]; 2'-deoxyribonucleoside 5'-diphosphate + thioredoxin disulfide + H2O = ribonucleoside 5'-diphosphate + thioredoxin (role of enzyme in second step of catalytic mechanism which corresponds to the protonation/elimination of the substrates C2 hydroxyl group is mainly entropic by placing the substrate and the two reactive residues in a position that allows for the highly favorable concerted trimolecular reaction, and to protect the enzyme radical from the solvent) [Cerqueira 2006]; 2'-deoxyribonucleoside 5'-diphosphate + thioredoxin disulfide + H2O = ribonucleoside 5'-diphosphate + thioredoxin (reaction involves formation of a keto-deoxyribonucleotide intermediate. In case of furanone inhibitors, the intermediate dissociates from the active site, depending on the solvation free energy of the 2-substituents, its influence inside the active site, and the charge transfer mechanism from a protein side chain to solution as thermodynamic driving forces. Substrates do not dissociate from the active site but complete the catalytic cycle) [Cerqueira 2007]; 2'-deoxyribonucleoside 5'-diphosphate + thioredoxin disulfide + H2O = ribonucleoside 5'-diphosphate + thioredoxin (reaction mechanism via formation of a tyrosyl radical at Tyr356 od subunit R1, model for radical transport in which there is a unidirectional transport of the electron and proton transport among residues of R1) [Reece 2007]
Reaction and mechanism in Escherichia coli: 2'-deoxyribonucleoside 5'-diphosphate + thioredoxin disulfide + H2O = ribonucleoside 5'-diphosphate + thioredoxin (reaction mechanism, two possible pathways, overview) [Jensen 2009]
Natural substrates and products in Escherichia coli: ribonucleoside diphosphate + reduced thioredoxin; comment, then products: enzyme catalyzes the first unique step in DNA synthesis 2'-deoxyribonucleoside diphosphate + oxidized thioredoxin + H2O [Lammers 1983]; each catalytic turnover by aerobic ribonucleotide reductase requires the assembly of the two proteins, R1 (alpha2) and R2 (beta2), to produce deoxyribonucleotides for DNA synthesis [Birgander 2005]; the Sml1-R1 interaction causes SML1-dependent lethality, the CX2C motif of Rnr1 Is essential for viability. overview [Zhang 2007]; ribonucleoside 5'-diphosphate + thioredoxin -> 2'-deoxyribonuleoside 5'-diphosphate + thioredoxin disulfide + H2O [Zhang 2007]; CDP + thioredoxin -> 2'-deoxyCDP + thioredoxin disulfide + H2O [Reece 2007]; ribonucleotide reductases catalyze the reduction of ribonucleotides to deoxyribonucleotides for DNA synthesis [Jiang 2008c]; the enzyme catalyzes the conversion of nucleoside 5'-diphosphates, NDPs, to deoxynucleotides, dNDPs. The active site for NDP reduction resides in the alpha2 subunit, and the essential diferric-tyrosyl radical, Y122 radical, cofactor that initiates transfer of the radical to the active site cysteine in R2 (C439), 35A ° removed, is located in subunit beta2. The oxidation involves a hopping mechanism through aromatic amino acids, Y122, W48, and Y356 in subunit beta2 to Y731, Y730, and C439 in subunit alpha2, and a reversible proton-coupled electron transfer [Seyedsayamdost 2011]; class Ia and Ib RNRs convert nucleoside diphosphates into 2'-deoxynucleoside diphosphates using glutaredoxin or thioredoxin as cofactor. Class II RNRs catalyze the same reaction but also convert nucleoside triphosphates to the correspondent 2'deoxy products, EC 1.17.4.2, overview [Holmgren 2010]; nucleoside 5'-diphosphate + glutaredoxin -> 2'-deoxynucleoside 5'-diphosphate + glutaredoxin disulfide + H2O (class I RNRs) [Holmgren 2010]; nucleoside 5'-diphosphate + NrdH-redoxin -> 2'-deoxynucleoside 5'-diphosphate + NrdH-redoxin disulfide + H2O (only class Ib RNRs) [Holmgren 2010]; nucleoside 5'-diphosphate + thioredoxin -> 2'-deoxynucleoside 5'-diphosphate + thioredoxin disulfide + H2O (class I and class II RNRs) [Holmgren 2010, Logan 2011]; ADP + thioredoxin -> 2'-dADP + thioredoxin disulfide + H2O (the enzyme converts ribonucleotides to deoxyribonucleotides, a reaction that is essential for DNA biosynthesis and repair) [Zimanyi 2016]; CDP + thioredoxin -> 2'-dCDP + thioredoxin disulfide + H2O (the enzyme converts ribonucleotides to deoxyribonucleotides, a reaction that is essential for DNA biosynthesis and repair) [Zimanyi 2016]
Natural substrates and products in Escherichia coli: UDP + thioredoxin -> 2'-dUDP + thioredoxin disulfide + H2O (the enzyme converts ribonucleotides to deoxyribonucleotides, a reaction that is essential for DNA biosynthesis and repair) [Zimanyi 2016]
Substrates and products in Escherichia coli: ribonucleoside diphosphate + reduced thioredoxin => 2'-deoxyribonucleoside diphosphate + oxidized thioredoxin + H2O [Kjoller Larsen 1982, Thelander 1978, Lammers 1983, Joelson 1984, Salowe 1986, Sahlin 1990, Smith 1989, Stubbe 1990a, Holmgren 1981, Stubbe 1990b, Larsson 1966, Thelander 1973, Nordlund 1990, Nordlund 1989, Ribi 1987, Bunker 1987, Reichard 1983, Stubbe 1983, Atkin 1973, Sjöberg 1980, Petersson 1980, Engström 1979, Jordan 1994, Tong 1998, Hamann 1998]; 2,6-diaminopurineriboside diphosphate + reduced thioredoxin -> 2'-deoxy-2,6-diaminopurineriboside diphosphate + H2O [Lammers 1983]; 2-aminopurineriboside diphosphate + reduced thioredoxin -> 2'-deoxy-2-aminopurineriboside diphosphate + H2O [Lammers 1983]; benzimidazoleriboside diphosphate + reduced thioredoxin -> 2'-deoxybenzimidazolriboside diphosphate + H2O [Lammers 1983]; purineriboside diphosphate + reduced thioredoxin -> 2'-deoxypurineriboside diphosphate + H2O [Lammers 1983]; ribonucleoside diphosphate + reduced thioredoxin enzyme catalyzes the first unique step in DNA synthesis; products: 2'-deoxyribonucleoside diphosphate + oxidized thioredoxin + H2O [Lammers 1983]; tubercidin diphosphate + reduced thioredoxin 14% of GDP reduction rate; products: 2'-deoxytubercidin diphosphate + oxidized thioredoxin + H2O [Lammers 1983]; UDP + reduced thioredoxin -> 2'-deoxy-UDP + oxidized thioredoxin + H2O [Larsson 1966]; ribonucleoside diphosphate + reduced glutaredoxin => 2'-deoxyribonucleoside diphosphate + oxidized glutaredoxin + H2O [Jordan 1994]; CDP + reduced thioredoxin -> 2'-dCDP + thioredoxin disulfide + H2O [Kolberg 2005, Birgander 2005]; CTP + reduced thioredoxin -> 2'-dCTP + thioredoxin disulfide + H2O [Birgander 2005]; 8-vinyl-ADP + reduced thioredoxin -> 8-vinyl-2'-deoxy-ADP + thioredoxin disulfide + H2O [Lang 2003]; ribonucleoside 5'-diphosphate + thioredoxin -> 2'-deoxyribonuleoside 5'-diphosphate + thioredoxin disulfide + H2O (at the completion of each turnover cycle, the active site of R1 becomes oxidized and subsequently regenerates by a cysteine pair at its C-terminal domain R1-CTD, that acts in trans to reduce the active site of its neighboring monomer, R1-CTD interacts with the N-terminal domain of R1, R1-NTD, which involves a conserved two-residue sequence motif in the R1-NTD, overview) [Zhang 2007]; CDP + thioredoxin -> 2'-deoxyCDP + thioredoxin disulfide + H2O (coupled assay method with NADPH, transient spectrometric measurement of Y356 radical intermediate, Y356 radical initiation is prompted by excitation of a proximal anthraquinone or benzophenone chromophore on a 20-mer peptide Y-R2C19, bound to subunit alpha2, both the Anq and BPA-containing peptides are competent in deoxycytidine diphosphate formation and turnover occurs via Y731 to Y730 to C439 pathway-dependent radical transport in R1, overview. Peptide Y-R2C19 is identical to the C-terminal peptide tail of the R2 subunit and is a known competitive inhibitor of binding of the native R2 protein to R1) [Reece 2007]
Substrates and products in Escherichia coli: mechanism of radical transport in the R1 subunit of the class I enzyme, overview [Reece 2007]; the RNR reaction involves replacement by hydrogen of the hydroxyl group on the 2'-carbon of the nucleoside diphosphate substrate. This chemically difficult replacement occurs by a free-radical mechanism. The enzyme employs a heterobinuclear MnIV/FeIII cluster for radical initiation. In essence, the MnIV ion of the cluster functionally replaces the Y radical of the conventional class I RNR. The Ct beta2 protein also autoactivates by reaction of its reduced MnII/FeII metal cluster with O2. In this reaction, an unprecedented MnIV/FeIV intermediate accumulates almost stoichiometrically and decays by one-electron reduction of the FeIV site. This reduction is mediated by the near-surface residue, Y222, overview [Jiang 2008c]; peroxo-type intermediates occur in the non-heme di-iron enzyme class Ia ribonucleotide reductase. Water or a proton can bind to the di-iron site of ribonucleotide reductase and facilitate changes that affect the electronic structure of the iron sites and activate the site for further reaction. Two potential reaction pathways, spectroscopic and computational analysis, overview [Jensen 2009]; ribonucleotide reductase catalyzes the reduction of ribonucleotides to deoxyribonucleotides. Electron transfer to and from the tyrosyl radical, at Y122, in RNR is coupled to a conformational change in the beta2 subunit, vibrational spectroscopy analysis, overview [Offenbacher 2009]; substrate is CDP with ATP as effector, detection of NH2Y radical intermediates capable of dNDP formation [Seyedsayamdost 2011]; the class I RNR active-site disulfide bridge between Cys225 and Cys462 must be reduced for a complete turnover. The electron required for this reduction is provided by a redox network, which involves a cysteine pair at the C-terminus of the R1 subunit, the thioredoxin or glutaredoxin system, and NADPH. For in vitro experiments, the disulfide bridge can be reduced by small thiol compounds such as DTT [Holmgren 2010]; active-site structure and active-site model clusters, overview. Electron transfers and kinetic control, overview [Han 2011]; in the class I RNRs, a tyrosine radical is generated in the beta2 subunit, a di-ironoxo enzyme. In class II a tyrosine radical is generated directly on alpha or alpha2 by cleavage of adenosylcobalamin. In both cases, the radical is channeled to a cysteine in the active site of the alpha subunit to initiate catalysis [Logan 2011]
Substrates and products in Escherichia coli: ADP + thioredoxin -> 2'-dADP + thioredoxin disulfide + H2O [Zimanyi 2016]; CDP + thioredoxin -> 2'-dCDP + thioredoxin disulfide + H2O [Zimanyi 2016]; UDP + thioredoxin -> 2'-dUDP + thioredoxin disulfide + H2O [Zimanyi 2016]; CDP + thioredoxin -> 2'-dCDP + thioredoxin disulfide + H2O (kinetics of hydrogen atom abstraction from substrate by an active site thiyl radical in ribonucleotide reductase) [Olshansky 2014]
Cofactors in Escherichia coli: thioredoxin [Zhang 2007, Reece 2007, Logan 2011]; Fe2 III/III-Y radical cofactor (assembly, maintenance, and role in catalysis of the Fe2 III/III-Y radical cofactor of Ecbeta2 subunit, structure modelling, detailed overview) [Jiang 2008c]; dimanganese(III)-tyrosyl radical cofactor (the dimanganese(III)-tyrosyl radical cofactor, not the diferric-tyrosyl radical one, is the active metallocofactor in vivo) [Cotruvo 2010]; analysis of composition and conformation, and of the reaction mechanism of the metallo-cofactor, detailed overview [Cotruvo 2010]; diferric(III)-tyrosyl radical cofactor (FeIII2-tyrosyl radical cofactor) [Cotruvo 2011]; dimanganese(III)-tyrosyl radical cofactor (MnIII2-tyrosyl radical cofactor) [Cotruvo 2011]; RNR is active with both FeIII2-tyrosyl radical and MnIII2-tyrosyl radical cofactors in the beta2 subunit, NrdF [Cotruvo 2011]; 5'-deoxyadenosylcobalamin (class II enzymes) [Holmgren 2010]; Cobalamin (class II enzymes) [Holmgren 2010]; diferric(III)-tyrosyl radical cofactor (class I enzymes) [Holmgren 2010]; glutaredoxin (class Ia and Ib RNRs) [Holmgren 2010]; cofactor specificity and binding, role in reaction, overview [Holmgren 2010]; NrdH-redoxin (class Ib RNRs) [Holmgren 2010]; thioredoxin (class Ia and Ib RNRs and class II RNRs) [Holmgren 2010]; metal cofactor composition and conformation analysis, complex stabilities and geometries, calculations and modelling of enzyme geometries including cofactors and active site, detailed overview [Han 2011]; FMN (binding structure analysis with NrdF and NrdI, NrdF contributes to the electrostatic environment of the FMN binding pocket, overview) [Boal 2010]; class Ib ribonucleotide reductase can initiate reduction of nucleotides to deoxynucleotides with either a MnIII 2-tyrosyl radical or a FeIII 2-tyrosyl radical cofactor in the NrdF subunit. Whereas FeIII 2-tyrosyl radical can self-assemble from FeII 2-NrdF and O2, activation of MnII 2-NrdF requires a reduced flavoprotein, NrdI, proposed to form the oxidant for cofactor assembly by reduction of O2 [Boal 2010]
Metals and ions in Escherichia coli: Iron subunit B2 contains iron, nonheme-like porphyrin complexes [Lammers 1983]; Mg2+ subunit B1 requires Mg2+ ions in the 10 mM concentration range for activity [Lammers 1983]; Iron (B2 subunit contains 2 dinuclear Fe3+ centers) [Sahlin 1990, Stubbe 1990a, Stubbe 1990b]; Iron (iron center is composed of 2 high spin iron atoms antiferromagnetically coupled through a micro-oxo bridge) [Stubbe 1990a]; Mg2+ (subunit B1 requires Mg2+ ions in the 10 mM concentration range for activity) [Larsson 1966]; Iron [Thelander 1973, Engström 1979, Jordan 1994]; Iron (2 separate iron centers in subunit B2, 1 center on each beta subunit, distance between iron centers: 25 A, distance between Fe-Fe atoms: 3.3 A) [Nordlund 1990]; Iron (X-ray absorption fine structure, EXAFS, of iron-containing subunit, Fe-Fe distance in subunit B2 is in the 3.26-3.48 A range) [Bunker 1987]; Iron (iron center stabilizes tyrosyl radical, distance between the iron center and the tyrosyl radical is estimated to be 6-9.0 A) [Reichard 1983]; Iron (iron binds directly to the enzyme structure and not via sulfur) [Reichard 1983]; Iron (B2 subunit contains 2 nonidentical high spin Fe3+ ions in an antiferromagnetically coupled binuclear complex that resembles both methydroxohemerythrin and oxyhemerythrin) [Atkin 1973]; Iron (Raman spectroscopy of B2 subunit shows Fe-O vibration of an oxygen-coordinated ligand) [Sjöberg 1980]; Iron (oxo- or carboxylate-bridge between the antiferromagnetically coupled pair of high spin Fe3+, possibly with a binding oxo-group) [Petersson 1980]; Mg2+ [Engström 1979, Jordan 1994, Reece 2007]; Iron (proposed in vitro mechanism for the assembly of the diferric tyrosyl radical cofactor of subunit R2) [Tong 1998]; Fe2+ (each beta-protomer of the small betabeta subunit (R2) contains a binuclear iron cluster with inequivalent binding sites: FeA and FeB. The majority of the protein binds only one Fe(II)atom per betabeta subunit. Additional iron occupation can be achieved upon exposure to O2 or in high glycerol buffers. The binding of the first Fe(II) atom to the active site in a beta-protomer (beta1) induces a global protein conformational change that inhibits access of metal to the active site in the other beta-protomer (betaII). The binding of the same Fe(II) atom also induces a local effect at the active site in beta1-protomer, which lowers the affinity for metal in the A-site) [Kolberg 2005]; Iron (construction of heterobinuclear Mn(II)Fe(II) and Mn(III)Fe(III) clusters within a single beta-protomer of the small subunit of Escherichia coli ribonucleotide reductase due to differential binding affinity of the A- and B-sites. The binding of the first metal is under kinetic control. The binding of the first Fe(II) atom to the active site in a beta-protomer induces a global protein conformational change that inhibits access of metal to the active site in the other protomer and also induces a local effect at the active site in the first protomer, which lowers the affinity for metal in the A-site) [Pierce 2005]
Metals and ions in Escherichia coli: Manganese (construction of heterobinuclear Mn(II)Fe(II) and Mn(III)Fe(III) clusters within a single beta-protomer of the small subunit of Escherichia coli ribonucleotide reductase due to differential binding affinity of the A- and B-sites) [Pierce 2005]; Iron (subunit R2 dimer has two equivalent dinuclear iron centers. Iron atoms have both histidine and carboxyl acid ligands and are bridged by the carboxylate group of E115) [Nordlund 1993]; Fe2+ (assembly, maintenance, and role in catalysis of the Fe2 III/III-Y radical cofactor of Ecbeta2 subunit, structure modelling, detailed overview) [Jiang 2008c]; Fe2+ (two Fe2+ ions, each bound to one histidine and one terminal acidic residue, with Asp84 binding to Fe1 and Glu204 binding to Fe2. The di-iron binding site is involved in the catalytic reaction and enzyme activation, overview) [Jensen 2009]; Mg2+ (activates) [Cotruvo 2010, Seyedsayamdost 2011]; Mn3+ (the MnIII2-tyrosyl radical cofactor, not the diferric-tyrosyl radical one, is the active metallocofactor in vivo) [Cotruvo 2010]; Fe3+ (diferric(III)-tyrosyl radical cofactor) [Cotruvo 2011]; Mn3+ (dimanganese(III)-tyrosyl radical cofactor) [Cotruvo 2011]; Co2+ (class II enzymes contain cobalamin as cofactor) [Holmgren 2010]; Fe (class I enzymes contain diferric(III)-tyrosyl radical cofactor) [Holmgren 2010]; Fe2+ (class Ia ribonucleotide reductase subunit R2 contains a diiron active site, active-site crystal structures of the Fe(II)Fe(II) and Fe(III)Fe(III) clusters, overview) [Han 2011]; Fe3+ (class Ia ribonucleotide reductase subunit R2 contains a diiron active site, active-site crystal structures of the Fe(II)Fe(II) and Fe(III)Fe(III) clusters, overview) [Han 2011]; active-site models for the intermediate X-Trp48 radical+ and X-Tyr122 radical, the active Fe(III)Fe(III)-Tyr122 radical, and the met Fe(III)Fe(III) states of Escherichia coli R2 are studied, using broken-symmetry density functional theory incorporated with the conductor-like screening solvation model, overview. Asp84 and Trp48 are most likely the main contributing residues to the result that the transient Fe(IV)Fe(IV) state is not observed in wild-type class Ia R2. Kinetic control of proton transfer to Tyr122 radical plays a critical role in preventing reduction from the active Fe(III)Fe(III)-Tyr122 radical state to the met state, which is potentially the reason why Tyr122 radical in the active state can be stable over a very long period [Han 2011]; Fe2+ (class Ib ribonucleotide reductase can initiate reduction of nucleotides to deoxynucleotides with either a MnIII 2-tyrosyl radical or a FeIII 2-tyrosyl radical cofactor in the NrdF subunit. Whereas FeIII 2-tyrosyl radical can self-assemble from FeII 2-NrdF and O2, activation of MnII 2-NrdF requires a reduced flavoprotein, NrdI, proposed to form the oxidant for cofactor assembly by reduction of O2) [Boal 2010]
Metals and ions in Escherichia coli: Mn2+ (class Ib ribonucleotide reductase can initiate reduction of nucleotides to deoxynucleotides with either a MnIII 2-tyrosyl radical or a FeIII 2-tyrosyl radical cofactor in the NrdF subunit. Whereas FeIII 2-tyrosyl radical can self-assemble from FeII 2-NrdF and O2, activation of MnII 2-NrdF requires a reduced flavoprotein, NrdI, proposed to form the oxidant for cofactor assembly by reduction of O2. Structures of MnII 2-NrdF in complex with reduced and oxidized NrdI: a continuous channel connects the NrdI flavin cofactor to the NrdF MnII 2 active site.) [Boal 2010]
Activators (+) in Escherichia coli: ATP (stimulation of UDP reduction) [Thelander 1978, Holmgren 1981, Stubbe 1990b]; ATP (stimulation of CDP reduction) [Thelander 1978, Holmgren 1981, Stubbe 1990b]; dATP (stimulation of CDP and UDP reduction) [Thelander 1978]; dGTP (stimulation of GDP reduction) [Thelander 1978]; dGTP (stimulation of ADP reduction) [Thelander 1978, Holmgren 1981]; dTTP (stimulation of UDP reduction) [Thelander 1978, Stubbe 1990b]; dTTP (stimulation of CDP reduction) [Thelander 1978, Stubbe 1990b]; dTTP (stimulation of GDP reduction) [Thelander 1978, Holmgren 1981]; dTTP (stimulation of ADP reduction) [Thelander 1978]; ribonucleoside effectors are exclusively bound at effector binding sites on subunit B1 controlling substrate specificity and activity [Thelander 1978]; ATP stimulation of UDP reduction [Lammers 1983]; ATP stimulation of CDP reduction [Lammers 1983]; dCTP stimulation of UDP reduction [Lammers 1983]; dGTP stimulation of ADP reduction [Lammers 1983]; dGTP stimulation of tubercidin diphosphate reduction [Lammers 1983]; dTTP stimulation of UDP reduction [Lammers 1983]; dTTP stimulation of CDP reduction [Lammers 1983]; dTTP stimulation of GDP reduction [Lammers 1983]; dTTP stimulation of purine riboside diphosphate reduction [Lammers 1983]; dTTP stimulation of 2,6-diaminopurine riboside reduction [Lammers 1983]; dTTP stimulation of 2-aminopurineriboside diphosphate reduction [Lammers 1983]; dTTP stimulation of benzimidazoleriboside diphosphate reduction [Lammers 1983]; overview: stimulation of various enzymes [Lammers 1983]; stimulation by effector nucleotides [Lammers 1983]; stimulation with various substrates [Lammers 1983]; H2O2 (activation) [Sahlin 1990]; dATP [Jordan 1994, Cotruvo 2010]; dGTP [Jordan 1994]; dTTP [Jordan 1994]; ATP (ATP is an allosteric effector) [Reece 2007]; enzyme activation mechanism and kinetics, overview [Jiang 2008c]; mechanism for the activation of peroxy intermediates in binuclear non-heme iron enzymes for reactivity [Jensen 2009]; NrdI (is an essential player in Escherichia coli class Ib RNR cluster assembly, overview. Preparation of recombinant N-terminally His6-tagged NrdI) [Cotruvo 2010]; ATP [Seyedsayamdost 2011]; ATP (activation by ATP has a regulatory function) [Logan 2011]; NrdI (involved in binding of FMN. Whereas FeIII 2-tyrosyl radical can self-assemble from FeII 2-NrdF and O2, activation of MnII 2-NrdF requires a reduced flavoprotein, NrdI, proposed to form the oxidant for cofactor assembly by reduction of O2. Lys260 is involved in a hydrogen bond network with the strictly conserved residues Tyr256 and NrdI Glu110, mechanism of MnII 2-NrdF activation by NrdIhq and O2, overview) [Boal 2010]
Activators (+) in Escherichia coli: dATP (the binding of effector dATP alters the active site to select for pyrimidines over purines. Crystal structures of Escherichia coli class Ia ribonucleotide reductase with all four substrate/specificity effector-pairs bound (CDP/dATP, UDP/dATP, ADP/dGTP, GDP/TTP) that reveal the conformational rearrangements responsible for this remarkable allostery. These structures delineate how ribonucleotide reductase reads the base of each effector and communicates substrate preference to the active site by forming differential hydrogen bonds, thereby maintaining the proper balance of deoxynucleotides in the cell) [Zimanyi 2016]; dGTP (the binding of effector dGTP alters the active site to select for ADP and GDP. Crystal structures of Escherichia coli class Ia ribonucleotide reductase with all four substrate/specificity effector-pairs bound (CDP/dATP, UDP/dATP, ADP/dGTP, GDP/TTP) that reveal the conformational rearrangements responsible for this remarkable allostery. These structures delineate how ribonucleotide reductase reads the base of each effector and communicates substrate preference to the active site by forming differential hydrogen bonds, thereby maintaining the proper balance of deoxynucleotides in the cell) [Zimanyi 2016]; TTP (the binding of effector TTP alters the active site to select for ADP and GDP. Crystal structures of Escherichia coli class Ia ribonucleotide reductase with all four substrate/specificity effector-pairs bound (CDP/dATP, UDP/dATP, ADP/dGTP, GDP/TTP) that reveal the conformational rearrangements responsible for this remarkable allostery. These structures delineate how ribonucleotide reductase reads the base of each effector and communicates substrate preference to the active site by forming differential hydrogen bonds, thereby maintaining the proper balance of deoxynucleotides in the cell) [Zimanyi 2016]

Enzyme: EC 1.17.4.1: ribonucleoside-diphosphate reductase.
Protein in Escherichia coli: studied in [Kjoller Larsen 1982, Lammers 1983, Joelson 1984, Salowe 1986, Sahlin 1990, Smith 1989, Stubbe 1990a, Holmgren 1981, Stubbe 1990b, Larsson 1966, Thelander 1973, Nordlund 1990, Nordlund 1989, Ribi 1987, Bunker 1987, Reichard 1983, Stubbe 1983, Atkin 1973, Sjöberg 1980, Petersson 1980, Engström 1979, Jordan 1994, Hamann 1998, Birgander 2005, Lang 2003]; studied in [Saleh 2006, Cerqueira 2006, Pierce 2005, Seyedsayamdost 2006, Nordlund 1993, Zhang 2007, Reece 2007, Offenbacher 2009, Cotruvo 2010, Seyedsayamdost 2011, Sanchez-Romero 2010, Holmgren 2010, Han 2011, Logan 2011, Olshansky 2014]; overproducing strain [Thelander 1978]; nrdB (P69924) [Tong 1998, Kolberg 2005, Jiang 2008c, Jensen 2009]; use of crystal structure for modeling of active site [Cerqueira 2007]; genes nrdE and nrdF encoding the subunits alpha2 and beta2 [Cotruvo 2011]; genes nrdA and nrdB encoding subunits R1 and R2, respectively [Sanchez-Romero 2011]; nrdF (P37146) [Boal 2010]; nrdE (P39452) (isoform NrdE) [Martin 2011]; nrdA (P00452) (isoform NrdA) [Ando 2011]; nrdA (P00452), nrdB (P69924) (P00452: subunit NrdA, P69924: subunit NrdB) [Zimanyi 2016]; nrdA (P00452), nrdB (P69924) (P00452: subunit alpha (NrdA), P69924: subunit beta (NrdB)) [Zhu 2017]

References:
[Kjoller Larsen 1982] Kjoller Larsen, I.; Sj๖berg, B.M.; Thelander, L. Characterization of the active site of ribonucleotide reductase of Escherichia coli, bacteriophage T4 and mammalian cells by inhibition studies with hydroxyurea analogues (1982), Eur. J. Biochem., 125, 75-81.
[Thelander 1978] Thelander, L.; Sjöberg, B.M.; Eriksson, S. Ribonucleoside diphosphate reductase (Escherichia coli) (1978), Methods Enzymol., 51, 227-237.
[Lammers 1983] Lammers, M.; Follmann, H. The ribonucleotide reductases - a unique group of metalloenzymes essential for cell proliferation (1983), Struct. Bonding, 54, 27-91.
[Joelson 1984] Joelson, T.; Uhlin, U.; Eklund, H.; Sj๖berg, B.M.; Hahne, S.; Karlsson, M. Crystallization and preliminary crystallographic data of ribonucleotide reductase protein B2 from Escherichia coli (1984), J. Biol. Chem., 259, 9076-9077.
[Salowe 1986] Salowe, S.P.; Stubbe, J. Cloning, overproduction, and purification of the B2 subunit of ribonucleoside-diphosphate reductase (1986), J. Bacteriol., 165, 363-366.
[Sahlin 1990] Sahlin, M.; Sj๖berg, B.M.; Backes, G.; Loehr, T.; Sanders-Loehr, J. Activation of the iron-containing B2 protein of ribonucleotide reductase by hydrogen peroxide (1990), Biochem. Biophys. Res. Commun., 167, 813-818.
[Smith 1989] Smith, S.L.; Douglas, K.T. Stereoselective, strong inhibition of ribonucleotide reductase from E. coli by cisplatin (1989), Biochem. Biophys. Res. Commun., 162, 715-723.
[Stubbe 1990a] Stubbe, J. Ribonucleotide reductases (1990), Adv. Enzymol. Relat. Areas Mol. Biol., 63, 349-419.
[Holmgren 1981] Holmgren, A. Regulation of ribonucleotide reductase (1981), Curr. Top. Cell. Regul., 19, 47-76.
[Stubbe 1990b] Stubbe, J. Ribonucleotide reductases: amazing and confusing (1990), J. Biol. Chem., 265, 5329-5332.
[Larsson 1966] Larsson, A.; Reichard, P. Enzymatic synthesis of deoxyribonucleotides. IX. Allosteric effects in the reduction of pyrimidine ribonucleotides by the ribonucleoside diphosphate reductase system of Escherichia coli (1966), J. Biol. Chem., 241, 2533-2539.
[Thelander 1973] Thelander, L. Physicochemical characterization of ribonucleoside diphosphate reductase from Escherichia coli (1973), J. Biol. Chem., 248, 4591-4601.
[Nordlund 1990] Nordlund, P.; Sj๖berg, B.M.; Eklund, H. Three-dimensional structure of the free radical protein of ribonucleotide reductase (1990), Nature, 345, 593-598.
[Nordlund 1989] Nordlund, P.; Uhlin, U.; Westergren, C.; Joelsen, T.; Sj๖berg, B.M.; Eklund, H. New crystal forms of the small subunit of ribonucleotide reductase from Escherichia coli (1989), FEBS Lett., 258, 251-254.
[Ribi 1987] Ribi, H.O.; Reichard, P.; Kornberg, R.D. Two-dimensional crystals of enzyme-effector complexes: ribonucleotide reductase at 18-A resolution (1987), Biochemistry, 26, 7974-7979.
[Bunker 1987] Bunker, G.; Petersson, L.; Sjöberg, B.M.; Sahlin, M.; Chance, M.; Chance, B.; Ehrenberg, A. Extended X-ray absorption fine structure studies on the iron-containing subunit of ribonucleotide reductase from Escherichia coli (1987), Biochemistry, 26, 4708-4716.
[Reichard 1983] Reichard, P.; Ehrenberg, A. Ribonucleotide reductase - a radical enzyme (1983), Science, 221, 514-519.
[Stubbe 1983] Stubbe, J.; Ator, M.; Krenitsky, T. Mechanism of ribonucleoside diphosphate reductase from Escherichia coli. Evidence for 3-C-H bond cleavage (1983), J. Biol. Chem., 258, 1625-1630.
[Atkin 1973] Atkin, C.L.; Thelander, L.; Reichard, P.; Lang, G. Iron and free radical in ribonucleotide reductase. Exchange of iron and Mossbauer spectroscopy of the protein B2 subunit of the Escherichia coli enzyme (1973), J. Biol. Chem., 248, 7464-7472.
[Sjöberg 1980] Sjöberg, B.M.; Gräslund, A.; Loehr, J.S.; Loehr, T.M. Ribonucleotide reductase: a structural study of the dimeric iron site (1980), Biochem. Biophys. Res. Commun., 94, 793-799.
[Petersson 1980] Petersson, L.; Gräslund, A.; Ehrenberg, A.; Sjöberg, B.M.; Reichard, P. The iron center in ribonucleotide reductase from Escherichia coli (1980), J. Biol. Chem., 255, 6706-6712.
[Engström 1979] Engström, Y.; Eriksson, S.; Thelander, L.; Akerman, M. Ribonucleotide reductase from calf thymus. Purification and properties (1979), Biochemistry, 18, 2941-2948.
[Jordan 1994] Jordan, A.; Pontis, E.; Atta, M.; Krook, M.; Gibert, I.; Barbe, J.; Reichard, P. A second class I ribonucleotide reductase in Enterobacteriaceae: characterization of the Salmonella typhimurium enzyme (1994), Proc. Natl. Acad. Sci. USA, 91, 12892-12896.
[Tong 1998] Tong, W.; Burdi, D.; Riggs-Gelasco, P.; Chen, S.; Edmondson, D.; Huynh, V.; Stubbe, J.; Han, S.; Arvai, A.; Tainer, J. Characterization of Y122F R2 of Escherichia coli ribonucleotide reductase by time-resolved physical biochemical methods and X-ray crystallography (1998), Biochemistry, 37, 5840-5848.
[Hamann 1998] Hamann, C.S.; Lentainge, S.; Li, L.S.; Salem, J.S.; Yang, F.D.; Cooperman, B.S. Chimeric small subunit inhibitors of mammalian ribonucleotide reductase: a dual function for the R2 C-terminus? (1998), Protein Eng., 11, 219-224.
[Kolberg 2005] Kolberg, M.; Logan, D.T.; Bleifuss, G.; Potsch, S.; Sjoberg, B.M.; Graslund, A.; Lubitz, W.; Lassmann, G.; Lendzian, F. A new tyrosyl radical on Phe208 as ligand to the diiron center in Escherichia coli ribonucleotide reductase, mutant R2-Y122H. Combined X-ray diffraction and EPR/ENDOR studies (2005), J. Biol. Chem., 280, 11233-11246.
[Birgander 2005] Birgander, P.L.; Bug, S.; Kasrayan, A.; Dahlroth, S.L.; Westman, M.; Gordon, E.; Sjoberg, B.M. Nucleotide-dependent formation of catalytically competent dimers from engineered monomeric ribonucleotide reductase protein R1 (2005), J. Biol. Chem., 280, 14997-15003.
[Lang 2003] Lang, P.; Gerez, C.; Tritsch, D.; Fontecave, M.; Biellmann, J.F.; Burger, A. Synthesis of 8-vinyladenosine 5'-di- and 5'-triphosphate: evaluation of the diphosphate compound on ribonucleotide reductase (2003), Tetrahedron, 59, 7315-7322.
[Saleh 2006] Saleh, L.; Bollinger, J.M. Cation mediation of radical transfer between Trp48 and Tyr356 during O2 activation by protein R2 of Escherichia coli ribonucleotide reductase: relevance to R1-R2 radical transfer in nucleotide reduction? (2006), Biochemistry, 45, 8823-8830.
[Cerqueira 2006] Cerqueira, N.M.; Fernandes, P.A.; Eriksson, L.A.; Ramos, M.J. Dehydration of ribonucleotides catalyzed by ribonucleotide reductase: the role of the enzyme (2006), Biophys. J., 90, 2109-2119.
[Pierce 2005] Pierce, B.S.; Hendrich, M.P. Local and global effects of metal binding within the small subunit of ribonucleotide reductase (2005), J. Am. Chem. Soc., 127, 3613-3623.
[Seyedsayamdost 2006] Seyedsayamdost, M.R.; Stubbe, J. Site-specific replacement of Y356 with 3,4-dihydroxyphenylalanine in the beta2 subunit of E. coli ribonucleotide reductase (2006), J. Am. Chem. Soc., 128, 2522-2523.
[Nordlund 1993] Nordlund, P.; Eklund, H. Structure and function of the Escherichia coli ribonucleotide reductase protein R2 (1993), J. Mol. Biol., 232, 123-164.
[Zhang 2007] Zhang, Z.; Yang, K.; Chen, C.C.; Feser, J.; Huang, M. Role of the C terminus of the ribonucleotide reductase large subunit in enzyme regeneration and its inhibition by Sml1 (2007), Proc. Natl. Acad. Sci. USA, 104, 2217-2222.
[Cerqueira 2007] Cerqueira, N.M.; Fernandes, P.A.; Ramos, M.J. Ribonucleotide reductase: a critical enzyme for cancer chemotherapy and antiviral agents (2007), Recent Pat. Anticancer Drug Discov., 2, 11-29.
[Reece 2007] Reece, S.Y.; Seyedsayamdost, M.R.; Stubbe, J.; Nocera, D.G. Photoactive peptides for light-initiated tyrosyl radical generation and transport into ribonucleotide reductase (2007), J. Am. Chem. Soc., 129, 8500-8509.
[Jiang 2008c] Jiang, W.; Yun, D.; Saleh, L.; Bollinger, J.M.; Krebs, C. Formation and function of the manganese(IV)/iron(III) cofactor in Chlamydia trachomatis ribonucleotide reductase (2008), Biochemistry, 47, 13736-13744.
[Jensen 2009] Jensen, K.P.; Bell, C.B.; Clay, M.D.; Solomon, E.I. Peroxo-type intermediates in class I ribonucleotide reductase and related binuclear non-heme iron enzymes (2009), J. Am. Chem. Soc., 131, 12155-12171.
[Offenbacher 2009] Offenbacher, A.R.; Vassiliev, I.R.; Seyedsayamdost, M.R.; Stubbe, J.; Barry, B.A. Redox-linked structural changes in ribonucleotide reductase (2009), J. Am. Chem. Soc., 131, 7496-7497.
[Cotruvo 2010] Cotruvo, J.A.; Stubbe, J. An active dimanganese(III)-tyrosyl radical cofactor in Escherichia coli class Ib ribonucleotide reductase (2010), Biochemistry, 49, 1297-1309.
[Seyedsayamdost 2011] Seyedsayamdost, M.R.; Yee, C.S.; Stubbe, J. Use of 2,3,5-F(3)Y-beta2 and 3-NH(2)Y-alpha2 to study proton-coupled electron transfer in Escherichia coli ribonucleotide reductase (2011), Biochemistry, 50, 1403-1411.
[Cotruvo 2011] Cotruvo, J.A.; Stubbe, J. Escherichia coli class Ib ribonucleotide reductase contains a dimanganese(III)-tyrosyl radical cofactor in vivo (2011), Biochemistry, 50, 1672-1681.
[Sanchez-Romero 2010] Sanchez-Romero, M.A.; Molina, F.; Jimenez-Sanchez, A. Correlation between ribonucleoside-diphosphate reductase and three replication proteins in Escherichia coli (2010), BMC Mol. Biol., 11, 11.
[Holmgren 2010] Holmgren, A.; Sengupta, R. The use of thiols by ribonucleotide reductase (2010), Free Radic. Biol. Med., 49, 1617-1628.
[Han 2011] Han, W.G.; Noodleman, L. DFT calculations for intermediate and active states of the diiron center with a tryptophan or tyrosine radical in Escherichia coli ribonucleotide reductase (2011), Inorg. Chem., 50, 2302-2320.
[Sanchez-Romero 2011] Sanchez-Romero, M.A.; Molina, F.; Jimenez-Sanchez, A. Organization of ribonucleoside-diphosphate reductase during multifork chromosome replication in Escherichia coli (2011), Microbiology, 157, 2220-2225.
[Logan 2011] Logan, D. Closing the circle on ribonucleotide reductases (2011), Nat. Struct. Mol. Biol., 18, 251-253.
[Boal 2010] Boal, A.; Cotruvo Jr., J.; Stubbe, J.; Rosenzweig, A. Structural basis for activation of class Ib ribonucleotide reductase (2010), Science, 329, 1526-1530.
[Martin 2011] Martin, J.E.; Imlay, J.A. The alternative aerobic ribonucleotide reductase of Escherichia coli, NrdEF, is a manganese-dependent enzyme that enables cell replication during periods of iron starvation (2011), Mol. Microbiol., 80, 319-334.
[Ando 2011] Ando, N.; Brignole, E.J.; Zimanyi, C.M.; Funk, M.A.; Yokoyama, K.; Asturias, F.J.; Stubbe, J.; Drennan, C.L. Structural interconversions modulate activity of Escherichia coli ribonucleotide reductase (2011), Proc. Natl. Acad. Sci. USA, 108, 21046-21051.
[Zimanyi 2016] Zimanyi, C.M.; Chen, P.Y.; Kang, G.; Funk, M.A.; Drennan, C.L. Molecular basis for allosteric specificity regulation in class Ia ribonucleotide reductase from Escherichia coli (2016), eLife, 5, e07141 .
[Olshansky 2014] Olshansky, L.; Pizano, A.A.; Wei, Y.; Stubbe, J.; Nocera, D.G. Kinetics of hydrogen atom abstraction from substrate by an active site thiyl radical in ribonucleotide reductase (2014), J. Am. Chem. Soc., 136, 16210-16216 .
[Zhu 2017] Zhu, M.; Dai, X.; Guo, W.; Ge, Z.; Yang, M.; Wang, H.; Wang, Y.P. Manipulating the bacterial cell cycle and cell size by titrating the expression of ribonucleotide reductase (2017), mBio, 8, e01741-17 .